# all-trans-Nonaprenyl diphosphate
KEGG compound C04145
Also called: Solanesyl pyrophosphate; Solanesyl diphosphate

## Properties
- Formula: C45H76O7P2
- Exact mass: 790.5066
- Mol weight: 791.03

## Reactions
- all-trans-Octaprenyl diphosphate + Isopentenyl diphosphate <=> Diphosphate + all-trans-Nonaprenyl diphosphate (R07267, EC 2.5.1.-)
- all-trans-Nonaprenyl diphosphate + 4-Hydroxybenzoate <=> Diphosphate + 3-Nonaprenyl-4-hydroxybenzoate (R07273, EC 2.5.1.39)
- all-trans-Nonaprenyl diphosphate + Isopentenyl diphosphate <=> all-trans-Decaprenyl diphosphate + Diphosphate (R08747, EC 2.5.1.-)
- Homogentisate + all-trans-Nonaprenyl diphosphate <=> 2-Methyl-6-solanyl-1,4-benzoquinol + Diphosphate + CO2 (R08782, EC 2.5.1.117)
- Geranyl diphosphate + 7 Isopentenyl diphosphate <=> all-trans-Nonaprenyl diphosphate + 7 Diphosphate (R09250, EC 2.5.1.84)
- Geranylgeranyl diphosphate + 5 Isopentenyl diphosphate <=> all-trans-Nonaprenyl diphosphate + 5 Diphosphate (R09251, EC 2.5.1.85)

## Pathways
- Ubiquinone and other terpenoid-quinone biosynthesis (map00130)
- Terpenoid backbone biosynthesis (map00900)
- Metabolic pathways (map01100)
- Biosynthesis of secondary metabolites (map01110)
- Biosynthesis of cofactors (map01240)

## Modules
- Plastoquinone biosynthesis, homogentisate + solanesyl-PP => plastoquinol (M00933)

## Classification
- Lipids > PR  Prenol lipids > PR03 Polyprenols > PR0303 Bactoprenol diphosphates
- Phytochemical compounds > Terpenoids > Others > Polyterpenoids

## Cross-references
- PubChem: 6830
- ChEBI: 18144
- LIPIDMAPS: LMPR03030007
- KNApSAcK: C00007289
- J-GLOBAL: J435.278E
